Pro-fibrotic pathway generated by GPCR-activation is provided
Mechanotransduction in Wound Healing and Fibrosis. Britta Kuehlmann, et al. J Clin Med. 2020 May;9(5):1423. PMC7290354, F7

An overview of the pro-fibrotic pathway generated by GPCR-activation is provided. For example, focal adhesion complexes can lead to pro-fibrotic GPCR-activation. Via cAMP generation, fibroblast differentiation, proliferation and motility are regulated. Collagen synthesis can be enhanced as well leading to genesis and progression of fibrosis.
